novofumigatonin biosynthetic gene cluster from Aspergillus novofumigatus IBT 16806 (MIBiG BGC0001708)

Organism: Aspergillus novofumigatus IBT 16806 (NCBI taxon 1392255)
Biosynthetic class: PKS; terpene
Locus: MSZS01000014.1, positions 103246-136242
Annotation: completeness unknown, quality questionable.

Compounds
- novofumigatonin: C25H32O8, 460.2097 Da; SMILES C[C@H]1CCC2[C@@]([C@]13C[C@]4([C@@H]([C@@H]5[C@H]6[C@](OC5=O)(O[C@@]4(O6)O3)C)C)C)(C=CC(=O)OC2(C)C)C=O; database ids pubchem:101837580

Genes, in cluster order
- P174DRAFT_436150 (PKX88475.1): NAD(P)-binding protein
- P174DRAFT_380360 (PKX88476.1): integral membrane protein
- P174DRAFT_473479 (PKX88477.1): FAD/NAD(P)-binding domain-containing protein. predicted role: other
- P174DRAFT_425989 (PKX88478.1): hypothetical protein
- P174DRAFT_436154 (PKX88479.1): methyltransferase
- P174DRAFT_425991 (PKX88480.1): FAD/NAD(P)-binding domain-containing protein. predicted role: other
- P174DRAFT_465148 (PKX88481.1): NAD(P)-binding protein. predicted role: biosynthetic, additional
- P174DRAFT_425993 (PKX88482.1): putative oxygenase. predicted role: biosynthetic, additional; domains PhyH
- P174DRAFT_334013 (PKX88483.1): hypothetical protein. predicted role: biosynthetic, additional; domains PhyH
- P174DRAFT_465151 (PKX88484.1): alpha/beta-hydrolase. predicted role: biosynthetic, additional; domains Abhydrolase_6
- P174DRAFT_465152 (PKX88485.1): NAD(P)-binding protein. predicted role: biosynthetic, additional
- P174DRAFT_425997 (PKX88486.1): UbiA prenyltransferase. predicted role: biosynthetic, additional; domains ubiA
- P174DRAFT_455569 (PKX88487.1): polyketide synthase. predicted role: biosynthetic; domain order PKS_KS(Iterative-KS) - PKS_AT - PKS_DH - PP-binding - cMT

References: PMID 29317534